# SNX6 (sorting nexin 6)

Organism: Homo sapiens
Source: CollecTRI2
Regulator class: candidate transcription cofactor
Content: signed links from curated resources and from text mining of abstracts (ExTRI2); counts in brackets are statements of an increase or a decrease

Repressed targets (7):
- BACE1 (beta-secretase 1): ExTRI2 (1 up, 1 down); PMID 27541017, 20354142
- HOMER1 (homer scaffold protein 1): ExTRI2 (1 up, 1 down); PMID 30738087
- LMNA (lamin A/C): ExTRI2 (1 up, 1 down); PMID 25535984
- EGFR (epidermal growth factor receptor): ExTRI2 (0 up, 3 down); PMID 18523162
- TPT1 (tumor protein, translationally-controlled 1): ExTRI2 (0 up, 5 down); PMID 16730713, 24402820
- APP (amyloid beta precursor protein): ExTRI2 (1 up, 1 down); PMID 27541017, 20354142
- CD274 (CD274 molecule): ExTRI2 (2 up, 1 down); PMID 34510437

Targets with no sign in the literature, given a positive sign by the database's default rules (1):
- SLC18A2 (solute carrier family 18 member A2): ExTRI2; PMID 37964759
